Organism: Bos taurus
Type: enzyme
General function: Involved in actin binding

Associated metabolites:
Zinc

Protein: ABLIM1 protein (gene ABLIM1, UniProt A6QR39, BMDBP02451)